A human gene variant entry

Variations
  mutations; OmimVar: 600523

Networks
  Ferroptosis (nt06525)
  Lysosome (nt06551)

Diseases
  Hypochromic microcytic anemia (H01196)

The variant described above: SLC11A2 mutation
KEGG variant 4891v1, Homo sapiens
Type: Loss of function
Gene: SLC11A2  natural resistance-associated macrophage protein 2 isoform 2

References
  Beaumont C et al. Two new human DMT1 gene mutations in a patient with microcytic anemia, low ferritinemia, and liver iron overload. Blood 107:4168-70 (2006) PMID:16439678
